Pathway figure: Regulatory pathway and possible targets of ferroptosis in HCC
Paper: Ferroptosis: From Basic Research to Clinical Therapeutics in Hepatocellular Carcinoma. Ziyue Huang, et al. J Clin Transl Hepatol. 2023 Feb 28;11(1):207-218. PMC9647096, F2
Candidate Homo sapiens genes, from OCR of the figure and alias matching: IDH2, ACSL4, SLC7A11, SLC3A2, DAZAP1, PRDX5, TEAD2, ATF4, CISD1, ALOXE3, GABPB1, FTH1, GSTZ1, UBA1, QSOX1, EGFR, MT1G, ABCC5

Caption: ABCC5, ATP-binding cassette subfamily C member 5; ACSL4, acyl-CoA synthetase long-chain family member 4; ALOXE3, arachidonate lipoxygenase 3; ATF4, Activating transcription factor 4; CISD1, CDGSH iron sulfur domain 1; DAZAP1, deleted in azoospermia associated protein 1; FTH1, ferritin heavy chain 1; GABPB1-AS1, GA-binding protein transcription factor subunit beta-1 antisense RNA 1; GPX4, glutathione peroxidase 4; GSH, glutathione; GSTZ1, glutathione S-transferase zeta 1; HCC, hepatocellular carcinoma, IDH2, isocitrate dehydrogenase 2; Keap 1, kelch-like ECH-associated protein 1; MT-1G, metallothionein-1G; NRF2, nuclear factor E2-related factor 2; PRDX5, peroxiredoxin-5; QSOX1, quiescin sulfhydryl oxidase 1; Rb, retinoblastoma; ROS, reactive oxygen species; SLC3A2, solute carrier family 3 member 2; SLC7A11, solute carrier family 7 member 11; S1R, Sigma 1 receptor; TAZ, transcriptional coactivator with PDZ-binding motif; TEAD, transcriptional enhanced associate domain; UBA1, ubiquitin-like modifier activating enzyme 1; YAP, Yes-associated protein.
